Pathway figure: Pathways that mediate outer membrane (OM) biogenesis and maintain OM integrity
Paper: On the Essentiality of Lipopolysaccharide to Gram-Negative Bacteria. Ge Zhang, et al. Curr Opin Microbiol. ;16(6):779-785. PMC3974409, F1

Caption: Pathways that mediate outer membrane (OM) biogenesis and maintain OM integrity. (A) LPS is a complex glycolipid that consists of three regions: lipid A, a core oligosaccharide and an O-antigen polysaccharide. (B) O-antigen is assembled through the Wzy-dependent pathway. The O-antigen repeat unit is assembled in the cytoplasm and flipped to the periplasmic face of the IM by Wzx; O-antigen is polymerized by Wzy and the chain length is modulated by Wzz. (C) LPS is biosynthesized in the cytoplasm, flipped to the periplasmic face of the inner membrane (IM) and transported through the periplasm to the outer leaflet of the OM via the Lpt pathway. Ligation to O-antigen depends on the particular strain background. (D) Mislocalized or misfolded OMPs and LPS loss or defects initiate the σE envelope stress response pathway. LPS loss or defects affect porin assembly; misassembled porin binds to DegS, degrading RseA and initiating the σE stress response. LPS signal could directly bind to RseB, subjecting RseA to proteolysis by DegS to activate the σE stress response.
